Possible Homo sapiens genes, matched automatically to the figure's text: YY1AP1, CDX2

Caption: Regulation of Cdx2 expression by cell‐cell contacts via Yap nuclear translocation. In inner blastomeres, Hippo signaling pathway is activated by cell‐cell interactions and prevents the translocation of Yap by phosphorylation. In outer blastomeres, Hippo signaling becomes inactive, and Yap is translocated to the nucleus and forms a complex with Tead4. The Tead4‐Yap complex induces the expression of Cdx2 and other TE genes.
Paper: Trophoblast lineage specification in the mammalian preimplantation embryo. Yayoi Toyooka. Reprod Med Biol. 2020 Jul;19(3):209-221. PMC7360972, FIGURE 2
Pathway figure: Cdx2 expression by cell‐cell contacts via Yap nuclear translocation
